Endocannabinoids
Homo sapiens, Comparative Toxicogenomics Database, MeSH D063388

Interactions in context:
- ABCB1 protein results in increased export of Endocannabinoids (PMID 30102254)
- Endocannabinoids promotes the reaction [Pituitary Adenylate Cyclase-Activating Polypeptide binds to and results in increased activity of ADCYAP1R1 protein] (PMID 30102254)
- Endocannabinoids binds to and results in increased activity of ADORA3 protein (PMID 30102254)
- Endocannabinoids promotes the reaction [APLN protein binds to and results in increased activity of APLNR protein] (PMID 30102254)
- Endocannabinoids inhibits the reaction [AVP protein binds to and results in increased activity of AVPR1B protein] (PMID 30102254)
- Endocannabinoids promotes the reaction [AVP protein binds to and results in increased activity of AVPR2 protein] (PMID 30102254)
- Endocannabinoids promotes the reaction [AVP protein binds to and results in increased activity of OXTR protein] (PMID 30102254)
- Endocannabinoids promotes the reaction [C5 protein binds to and results in increased activity of C5AR2 protein] (PMID 30102254)
- Endocannabinoids inhibits the reaction [CALCA protein binds to and results in increased activity of RAMP2 protein] (PMID 30102254)
- Endocannabinoids inhibits the reaction [CALCA protein binds to and results in increased activity of RAMP3 protein] (PMID 30102254)
- Endocannabinoids inhibits the reaction [CCK protein binds to and results in increased activity of CCKBR protein] (PMID 30102254)
- Endocannabinoids promotes the reaction [Acetylcholine binds to and results in increased activity of CHRM1 protein] (PMID 30102254)
- Endocannabinoids binds to and results in increased activity of CNR2 protein (PMID 30102254)
- Endocannabinoids inhibits the reaction [3-(2-hydroxy-4-(1,1-dimethylheptyl)phenyl)-4-(3-hydroxypropyl)cyclohexanol binds to and results in increased activity of CNR2 protein] (PMID 30102254)
- Endocannabinoids promotes the reaction [sauvagine binds to and results in increased activity of CRHR2 protein] (PMID 30102254)
- Endocannabinoids promotes the reaction [CXCL11 protein binds to and results in increased activity of CXCR3 protein] (PMID 30102254)
- Endocannabinoids inhibits the reaction [CXCL13 protein binds to and results in increased activity of CXCR5 protein] (PMID 30102254)
- Endocannabinoids inhibits the reaction [CXCL16 protein binds to and results in increased activity of CXCR6 protein] (PMID 30102254)
- Endocannabinoids binds to and results in increased activity of CXCR4 protein (PMID 30102254)
- Endocannabinoids promotes the reaction [Dopamine binds to and results in increased activity of DRD3 protein] (PMID 30102254)
- Endocannabinoids inhibits the reaction [Dopamine binds to and results in increased activity of DRD4 protein] (PMID 30102254)
- Endocannabinoids promotes the reaction [EDN1 protein binds to and results in increased activity of EDNRA protein] (PMID 30102254)
- FAAH protein results in increased metabolism of Endocannabinoids (PMID 30102254)
- Endocannabinoids promotes the reaction [GW9508 binds to and results in increased activity of FFAR4 protein] (PMID 30102254)
- Endocannabinoids inhibits the reaction [Trp-Lys-Tyr-Met-Val-Met binds to and results in increased activity of FPR1 protein] (PMID 30102254)
- Endocannabinoids inhibits the reaction [oleoylethanolamide binds to and results in increased activity of GPR119 protein] (PMID 30102254)
- Endocannabinoids inhibits the reaction [alpha-methylhistamine binds to and results in increased activity of HRH3 protein] (PMID 30102254)
- Endocannabinoids inhibits the reaction [Serotonin binds to and results in increased activity of HTR1A protein] (PMID 30102254)
- Endocannabinoids inhibits the reaction [Serotonin binds to and results in increased activity of HTR1B protein] (PMID 30102254)
- Endocannabinoids inhibits the reaction [Serotonin binds to and results in increased activity of HTR1E protein] (PMID 30102254)
- Endocannabinoids inhibits the reaction [Serotonin binds to and results in increased activity of HTR1F protein] (PMID 30102254)
- Endocannabinoids inhibits the reaction [lysophosphatidic acid binds to and results in increased activity of LPAR3 protein] (PMID 30102254)
- Endocannabinoids inhibits the reaction [lysophosphatidic acid binds to and results in increased activity of LPAR5 protein] (PMID 30102254)
- Endocannabinoids binds to and results in increased activity of MTNR1A protein (PMID 30102254)
- Endocannabinoids inhibits the reaction [2-iodomelatonin binds to and results in increased activity of MTNR1A protein] (PMID 30102254)
- Endocannabinoids promotes the reaction [2-iodomelatonin binds to and results in increased activity of MTNR1B protein] (PMID 30102254)
- Endocannabinoids inhibits the reaction [NPW protein binds to and results in increased activity of NPBWR1 protein] (PMID 30102254)
- Endocannabinoids inhibits the reaction [PYY protein binds to and results in increased activity of NPY1R protein] (PMID 30102254)
- Endocannabinoids inhibits the reaction [Enkephalin, Leucine-2-Alanine binds to and results in increased activity of OPRD1 protein] (PMID 30102254)
- Endocannabinoids inhibits the reaction [Nociceptin binds to and results in increased activity of OPRL1 protein] (PMID 30102254)
- Endocannabinoids binds to and results in increased activity of P2RY1 protein (PMID 30102254)
- Endocannabinoids inhibits the reaction [Uridine Triphosphate binds to and results in increased activity of P2RY2 protein] (PMID 30102254)
- Endocannabinoids promotes the reaction [Pancreatic Polypeptide binds to and results in increased activity of PPYR1 protein] (PMID 30102254)
- Endocannabinoids inhibits the reaction [Prostaglandin D2 binds to and results in increased activity of PTGDR2 protein] (PMID 30102254)
- Endocannabinoids inhibits the reaction [Dinoprostone binds to and results in increased activity of PTGER2 protein] (PMID 30102254)
- Endocannabinoids inhibits the reaction [Dinoprostone binds to and results in increased activity of PTGER3 protein] (PMID 30102254)
- Endocannabinoids inhibits the reaction [beraprost binds to and results in increased activity of PTGIR protein] (PMID 30102254)
- Endocannabinoids binds to and results in increased activity of RAMP3 protein (PMID 30102254)
- Endocannabinoids binds to and results in increased activity of S1PR5 protein (PMID 30102254)
- Endocannabinoids inhibits the reaction [sphingosine 1-phosphate binds to and results in increased activity of S1PR5 protein] (PMID 30102254)
- Endocannabinoids inhibits the reaction [7-(3-(3-hydroxy-4-(4'-iodophenoxy)-1-butenyl)-7-oxabicyclo(2.2.1)heptan-2-yl)-5-heptenoic acid binds to and results in increased activity of TBXA2R protein] (PMID 30102254)
- Endocannabinoids inhibits the reaction [UTS2 protein binds to and results in increased activity of UTS2R protein] (PMID 30102254)

Effects on cell and tissue processes:
- [bisphenol A affects fatty acid derivative metabolic process] which results in increased abundance of Endocannabinoids, in Plasma (PMID 29627605)
- CNR2 gene mutant form inhibits the reaction [Endocannabinoids results in decreased leukocyte chemotaxis involved in inflammatory response], in Colon, Cell Line, Tumor (PMID 30102254)
- CNR2 gene mutant form inhibits the reaction [[Endocannabinoids results in decreased leukocyte chemotaxis involved in inflammatory response] which results in increased negative regulation of neutrophil chemotaxis], in Colon, Cell Line, Tumor (PMID 30102254)
- Endocannabinoids results in decreased leukocyte chemotaxis involved in inflammatory response, in Colon, Cell Line, Tumor (PMID 30102254)
- [Endocannabinoids results in decreased leukocyte chemotaxis involved in inflammatory response] which results in increased negative regulation of neutrophil chemotaxis, in Colon, Cell Line, Tumor (PMID 30102254)
- Endocannabinoids inhibits the reaction [8-hydroxy-11,12-epoxyeicosa-5,9,14-trienoic acid results in increased positive regulation of neutrophil migration], in Neutrophils (PMID 30102254)
- FAAH protein inhibits the reaction [Endocannabinoids inhibits the reaction [8-hydroxy-11,12-epoxyeicosa-5,9,14-trienoic acid results in increased positive regulation of neutrophil migration]], in Neutrophils (PMID 30102254)
- [[Verapamil results in decreased signal release] which results in decreased export of Endocannabinoids] inhibits the reaction [8-hydroxy-11,12-epoxyeicosa-5,9,14-trienoic acid results in increased positive regulation of neutrophil migration], in Colon, Cell Line, Tumor (PMID 30102254)
- [Verapamil results in decreased signal release] which results in decreased export of Endocannabinoids, in Colon, Cell Line, Tumor (PMID 30102254)
